Organism: Clostridium phage c-st
Specific function: Agglutinates human erythrocytes (PubMed:2205574). The hemagglutinin (HA) component of the progenitor toxin protects the structural integrity of botulinum neurotoxin; may increase internalization of the neurotoxin into the bloodstream of the host (PubMed:9421908). The hemagglutinin (HA) component is involved in binding to the upper small intestine through interactions with glycolipids and glycoproteins containing sialic acid moieties (Probable). Binds galactose or oligosaccharides with galactose at their non-reducing end (PubMed:14663070). Binds eukaryotic host mucins; binding is inhibited by N-acetyl-beta-neuraminic acid, N-acetyl-D-galactosamine, galactose, and methyl N-acetyl-beta-neuraminic acid (PubMed:18178224). Binds N-acetyl-beta-neuraminic acid, N-acetyl-D-galactosamine and galactose (but not glucose) via 2 sites (PubMed:18178224, PubMed:21640703).

Gene Ontology:
Biological process: pathogenesis
Cellular component: extracellular region
Molecular function: carbohydrate binding

References:
PMID 2205574, PMID 7570637, PMID 7802661, PMID 14663070, PMID 18178224, PMID 21640703

Protein: Main hemagglutinin component type C (gene HA-33, UniProt P0DPR0, HMDBP13961); also called ANTP33, HA 33 kDa subunit, HA1